Fatty acid biosynthesis in Bacillus cereus (strain 03BB102)

Class: Lipid metabolism

Member: Acyl carrier protein, gene acpP (BCA_3950), UniProt C1EP74
  Location: Cytoplasm
  Function: Carrier of the growing fatty acid chain in fatty acid biosynthesis.
  Evidence for the pathway: by sequence model
